Reactions and enzymes of one metabolic pathway
- L-alanine---[L-alanyl-carrier protein] ligase (EC 6.2.1.67); no enzyme assigned: ATP + L-alanine = diphosphate + (L-alanyl)adenylate
   note: natural substrates
   ids: MetaCyc RXN-17190; BRENDA BR53253
- L-cysteine-[L-cysteinyl-carrier protein] ligase (EC 6.2.1.69); no enzyme assigned: ATP + L-cysteine = diphosphate + (L-cysteinyl)adenylate
   note: natural substrates
   ids: MetaCyc RXN-11115; BRENDA BR53312
- L-serine-[L-seryl-carrier protein] ligase (EC 6.2.1.72) [Escherichia coli K-12 entF]; no enzyme assigned: ATP + L-serine = diphosphate + (L-seryl)adenylate
   note: natural substrates
   ids: MetaCyc ENTF-RXN; SABIO-RK 981; BRENDA BR53318
-  (EC SPONTANEOUS): precolibactin 16a + oxidized electron carrier = precolibactin 16b + reduced two electron carrier + H+
   note: This oxidation reaction occurs either spontaneously or by the enzyme ClbK |CITS: [31395743][31548676]|.; natural substrates, generic
   ids: MetaCyc RXN-21102
- no enzyme assigned: L-asparagine + ATP + H+ = (L-asparaginyl)adenylate + diphosphate
   note: natural substrates
   ids: MetaCyc RXN-21104
- no enzyme assigned: malonyl-CoA + myristoyl-D-asparaginyl-L-alanyl-[ClbB polyketide synthase] + NADPH + H+ = myristoyl-D-asparaginyl-butan-2-aminyl-acetyl-[ClbB polyketide synthase] + coenzyme A + CO2 + H2O + NADP+
   note: natural substrates, generic, polymer, protein
   ids: MetaCyc RXN-21108
- no enzyme assigned: holo [ClbC polyketide synthase] + myristoyl-D-asparaginyl-butan-2-aminyl-acetyl-[ClbB polyketide synthase] + malonyl-CoA + H+ = myristoyl-D-asparaginyl-butan-2-aminyl-malonyl-[ClbC polyketide synthase] + holo [ClbB polyketide synthase] + CO2 + coenzyme A
   note: natural substrates, generic, polymer, protein
   ids: MetaCyc RXN-21114
- no enzyme assigned: myristoyl-D-asparaginyl-butan-2-aminyl-malonyl-1-aminocyclopropane-1-carboxyl-[ClbH non-ribosomal peptide synthase] + malonyl-CoA + holo [ClbI polyketide synthase] + H+ = myristoyl-D-asparaginyl-butan-2-aminyl-malonyl-1-aminocyclopropane-1-carboxyl-acetyl-[ClbI polyketide synthase] + holo [ClbH non-ribosomal peptide synthase] + CO2 + coenzyme A
   note: natural substrates, generic, polymer, protein
   ids: MetaCyc RXN-21116
- no enzyme assigned: myristoyl-CoA + L-asparaginyl-[ClbN polyketide synthase] = myristoyl-D-asparaginyl-[ClbN polyketide synthase] + coenzyme A + H+
   note: natural substrates, generic, polymer, protein
   ids: MetaCyc RXN-21109
-  (EC 2.7.7): S-adenosyl-L-methionine + ATP + H+ = (S-adenosyl-L-methionyl)adenylate + diphosphate
   note: natural substrates
   ids: MetaCyc RXN-21110
- no enzyme assigned: (L-alanyl)adenylate + holo [ClbB polyketide synthase] = L-alanyl-[ClbB polyketide synthase] + AMP + H+
   note: natural substrates, generic, polymer, protein
   ids: MetaCyc RXN-21106
- no enzyme assigned: (L-cysteinyl)adenylate + holo [ClbJ non-ribosomal peptide synthase] = L-cysteinyl-[ClbJ non-ribosomal peptide synthase] + AMP + H+
   note: natural substrates, generic, protein
   ids: MetaCyc RXN-21118
- no enzyme assigned: (L-cysteinyl)adenylate + holo [ClbK polyketide synthase] = L-cysteinyl-[ClbK polyketide synthase] + AMP + H+
   note: natural substrates, generic, polymer, protein
   ids: MetaCyc RXN-21127
- no enzyme assigned: holo-[L-seryl-carrier protein ClbE] + (L-seryl)adenylate = L-seryl-[L-seryl-carrier protein ClbE] + AMP + H+
   note: natural substrates, protein
   ids: MetaCyc RXN-23364
- no enzyme assigned: precolibactin 16b + H2O + H+ = colibactin + ammonium
   note: natural substrates
   ids: MetaCyc RXN-21101
- no enzyme assigned: (L-asparaginyl)adenylate + holo [ClbN polyketide synthase] = L-asparaginyl-[ClbN polyketide synthase] + AMP + H+
   note: natural substrates, generic, polymer, protein
   ids: MetaCyc RXN-21105
- no enzyme assigned: myristoyl-D-asparaginyl-butan-2-aminyl-malonyl-[ClbC polyketide synthase] + S-adenosyl-L-methionyl-[ClbH non-ribosomal peptide synthase] = myristoyl-D-asparaginyl-butan-2-aminyl-malonyl-SAM-[ClbH non-ribosomal peptide synthase] + holo [ClbB polyketide synthase] + H+
   note: natural substrates, generic, polymer, protein
   ids: MetaCyc RXN-21112
- no enzyme assigned: myristoyl-D-asparaginyl-butan-2-aminyl-malonyl-1-aminocyclopropane-1-carboxyl-acetyl-[ClbI polyketide synthase] + glycyl-[ClbJ non-ribosomal peptide synthase] = myristoyl-D-asparaginyl-butan-2-aminyl-malonyl-1-aminocyclopropane-1-carboxyl-acetyl-glycyl-[ClbJ non-ribosomal peptide synthase] + holo [ClbI polyketide synthase]
   note: natural substrates, generic, polymer, protein
   ids: MetaCyc RXN-21119
- no enzyme assigned: (S-adenosyl-L-methionyl)adenylate + holo [ClbH non-ribosomal peptide synthase] = S-adenosyl-L-methionyl-[ClbH non-ribosomal peptide synthase] + AMP + H+
   note: natural substrates, generic, protein
   ids: MetaCyc RXN-21111
- no enzyme assigned: myristoyl-D-asparaginyl-[ClbN polyketide synthase] + L-alanyl-[ClbB polyketide synthase] = myristoyl-D-asparaginyl-L-alanyl-[ClbB polyketide synthase] + holo [ClbN polyketide synthase] + H+
   note: natural substrates, generic, polymer, protein
   ids: MetaCyc RXN-21107
- no enzyme assigned: myristoyl-D-asparaginyl-butan-2-aminyl-malonyl-1-aminocyclopropane-1-carboxyl-acetyl-glycyl-[ClbJ non-ribosomal peptide synthase] + L-cysteinyl-[ClbJ non-ribosomal peptide synthase] = myristoyl-D-asparaginyl-butan-2-aminyl-malonyl-1-aminocyclopropane-1-carboxyl-acetyl-aminomethyl-4,5-dihydro-1,3-thiazole-4-carboxyl-[ClbJ non-ribosomal peptide synthase] + holo [ClbJ non-ribosomal peptide synthase] + H2O + H+
   note: natural substrates, generic, protein
   ids: MetaCyc RXN-21120
- no enzyme assigned: myristoyl-D-asparaginyl-butan-2-aminyl-malonyl-1-aminocyclopropane-1-carboxyl-acetyl-aminomethyl-1,3-thiazole-4-carboxy-glycyl-[ClbK polyketide synthase] + L-cysteinyl-[ClbK polyketide synthase] + NADP+ = myristoyl-D-asparaginyl-butan-2-aminyl-malonyl-1-aminocyclopropane-1-carboxyl-acetyl-aminomethyl-1,3-thiazole-4-carboxy-2-(aminomethyl)-1,3-thiazole-4-carboxyl-[ClbK polyketide synthase] + holo [ClbK polyketide synthase] + H2O + NADPH + H+
   note: natural substrates, generic, polymer, protein
   ids: MetaCyc RXN-21128
- no enzyme assigned: L-seryl-[L-seryl-carrier protein ClbE] + NAD+ = L-3-oxoalanyl-[L-seryl-carrier protein ClbE] + NADH + H+
   note: natural substrates, protein
   ids: MetaCyc RXN-21123
- no enzyme assigned: myristoyl-D-asparaginyl-butan-2-aminyl-malonyl-SAM-[ClbH non-ribosomal peptide synthase] = myristoyl-D-asparaginyl-butan-2-aminyl-malonyl-1-aminocyclopropane-1-carboxyl-[ClbH non-ribosomal peptide synthase] + S-methyl-5'-thioadenosine + H+
   note: natural substrates, generic, protein
   ids: MetaCyc RXN-21115
- no enzyme assigned: myristoyl-D-asparaginyl-butan-2-aminyl-malonyl-1-aminocyclopropane-1-carboxyl-acetyl-glycyl-[ClbJ non-ribosomal peptide synthase] + H2O = myristoyl-D-asparaginyl-butan-2-aminyl-malonyl-1-aminocyclopropane-1-carboxyl-acetyl-glycine + holo [ClbJ non-ribosomal peptide synthase] + H+
   note: natural substrates, generic, protein
   ids: MetaCyc RXN-21121
- no enzyme assigned: myristoyl-D-asparaginyl-butan-2-aminyl-malonyl-1-aminocyclopropane-1-carboxyl-acetyl-aminomethyl-4,5-dihydro-1,3-thiazole-4-carboxyl-[ClbJ non-ribosomal peptide synthase] + aminomalonyl-[ClbK polyketide synthase] + NADP+ = myristoyl-D-asparaginyl-butan-2-aminyl-malonyl-1-aminocyclopropane-1-carboxyl-acetyl-aminomethyl-1,3-thiazole-4-carboxy-glycyl-[ClbK polyketide synthase] + holo [ClbJ non-ribosomal peptide synthase] + CO2 + NADPH + H+
   note: natural substrates, generic, polymer, protein
   ids: MetaCyc RXN-21126
- no enzyme assigned: (glycyl)adenylate + holo [ClbJ non-ribosomal peptide synthase] = glycyl-[ClbJ non-ribosomal peptide synthase] + AMP + H+
   note: natural substrates, generic, protein
   ids: MetaCyc RXN-21117
- no enzyme assigned: myristoyl-D-asparaginyl-butan-2-aminyl-malonyl-1-aminocyclopropane-1-carboxyl-acetyl-aminomethyl-1,3-thiazole-4-carboxy-2-(aminomethyl)-1,3-thiazole-4-carboxyl-[ClbK polyketide synthase] + aminomalonyl-[ClbO polyketide synthase] = myristoyl-D-asparaginyl-butan-2-aminyl-malonyl-1-aminocyclopropane-1-carboxyl-acetyl-aminomethyl-1,3-thiazole-4-carboxy-2-(aminomethyl)-1,3-thiazole-4-carboxyl-glycyl-[ClbO polyketide synthase] + holo [ClbK polyketide synthase] + CO2
   note: natural substrates, generic, polymer, protein
   ids: MetaCyc RXN-21130
- no enzyme assigned: [ClbG aminomalonyltransferase]-aminomalonyl-L-serine + holo [ClbK polyketide synthase] = aminomalonyl-[ClbK polyketide synthase] + [ClbG aminomalonyltransferase]-L-serine
   note: natural substrates, generic, polymer, protein
   ids: MetaCyc RXN-21125
- no enzyme assigned: L-3-oxoalanyl-[L-seryl-carrier protein ClbE] + H2O + FAD = aminomalonyl-[L-seryl-carrier protein ClbE] + FADH2
   note: natural substrates, protein
   ids: MetaCyc RXN-21124
- no enzyme assigned: myristoyl-D-asparaginyl-butan-2-aminyl-malonyl-1-aminocyclopropane-1-carboxyl-acetyl-glycine + H2O = myristoyl-D-asparaginyl-butan-2-aminyl-malonyl-1-aminocyclopropane-1-carboxyl-acetate + glycine
   note: natural substrates
   ids: MetaCyc RXN-21122
- no enzyme assigned: myristoyl-D-asparaginyl-butan-2-aminyl-malonyl-1-aminocyclopropane-1-carboxyl-acetate + myristoyl-D-asparaginyl-butan-2-aminyl-malonyl-1-aminocyclopropane-1-carboxyl-acetyl-aminomethyl-1,3-thiazole-4-carboxy-2-(aminomethyl)-1,3-thiazole-4-carboxyl-glycyl-[ClbO polyketide synthase] + H+ = precolibactin 1491 + CO2 + holo [ClbO polyketide synthase]
   note: natural substrates, generic, polymer, protein
   ids: MetaCyc RXN-21131
- no enzyme assigned: aminomalonyl-[L-seryl-carrier protein ClbE] + [ClbG aminomalonyltransferase]-L-serine = [ClbG aminomalonyltransferase]-aminomalonyl-L-serine + holo-[L-seryl-carrier protein ClbE]
   note: natural substrates, protein
   ids: MetaCyc RXN-21151
- glyine---[glycyl-carrier protein] ligase (EC 6.2.1.66) [Bacillus subtilis subsp. subtilis str. 168 dhbF]; no enzyme assigned: ATP + glycine = diphosphate + (glycyl)adenylate
   note: natural substrates
   ids: MetaCyc RXN-9376; SABIO-RK 13188; BRENDA BR53250
- no enzyme assigned: precolibactin 1491 + H2O = unstable precolibactin intermediate + N-myristoyl-D-asparagine
   note: natural substrates, generic
   ids: MetaCyc RXN-21152
- no enzyme assigned: precolibactin 1491 + Na+ = precolibactin 1491 + Na+
   note: natural substrates
   ids: MetaCyc TRANS-RXN-393
- no enzyme assigned: [ClbG aminomalonyltransferase]-aminomalonyl-L-serine + holo [ClbO polyketide synthase] = aminomalonyl-[ClbO polyketide synthase] + [ClbG aminomalonyltransferase]-L-serine
   note: natural substrates, generic, polymer, protein
   ids: MetaCyc RXN-21129
- no enzyme assigned: unstable precolibactin intermediate = precolibactin 16a + H2O + H+
   note: natural substrates, generic
   ids: MetaCyc RXN-21153
Gene names in square brackets are Swiss-Prot proteins with that EC number.

Pathway: colibactin biosynthesis (MetaCyc pathway; reactions matched in BKMS-react)